Candidate Homo sapiens genes, from OCR of the figure and alias matching: CYP11A1, STAR, CYP17A1, HSD3B1, CYP19A1, HSD17B1

Caption: The involvement of the aryl hydrocarbon receptor (AHR) in steroidogenesis in the ovary. The schematic shows the pathway for steroidogenesis in the theca cells (depicted in blue) and the granulosa cells (depicted in pink). The dashed arrow indicates transportation into the cell. The boxes show the metabolites, and the enzymes catalyzing the reactions are shown next to the arrows. The white boxes indicate metabolites affected by the AHR, whereas the white text indicates the enzymes affected by the AHR. Abbreviations: StAR- steroidogenic acute regulatory protein, CYP- cytochrome P450, HSD- hydroxysteroid dehydrogenase, DHEA- dehydroepiandrosterone. Further details on the highlighted results can be found in Table 2. Figure was created with BioRender.com
Paper: The role of the aryl hydrocarbon receptor in ovarian development, function, xenobiotic metabolism, and disease. Angela E. Dean, et al. Biol Reprod. 2026 Jan 11;114(1). PMC12808550, F4
Pathway figure: Involvement of the aryl hydrocarbon receptor (AHR) in steroidogenesis in the ovary
